Organism: Homo sapiens

Complexes listed under this subunit:
1. [this subunit], ATP5PF, ATP5PB [PDB; PDB:8h9n, PDB:8h9g, PDB:8h9k, PDB:8h9r]
2. HT_DM_Cluster109: [this subunit], ATP5PF, OXSM, SLC2A8, SLC2A6 [Compleat; PMID 22036573]
3. [this subunit], ATP5MG, MT-ATP6, MT-ATP8, ATP5MC1 x8, ATP5PB, ATP5F1D, ATP5F1C, ATP5MF, ATP5MJ, ATP5F1E, ATP5ME [PDB; PDB:8h9m, PDB:8khf, PDB:8h9j, PDB:8h9q, PDB:8h9f]

Subunit: ATP5PD